astellifadiene biosynthetic gene cluster (FunBGCs FBGC00011)

Organism: Emericella variecolor NBRC 32302
Core enzymes: chimeric TS

Genes, in cluster order
- EvAS (BAU98235.1; 716 aa, +): terpene synthase EvAS

References: PMID 27038368, doi:10.1002/anie.201601448